mycothiol oxidation

Source: MetaCyc pathway diagram

Processes:
1. hydrogen peroxide + 2 mycothiol => 2 H2O + mycothione
2. NAD(P)+ + 2 mycothiol => mycothione + H+ + NAD(P)H
   catalysed by: Mtr

Identifier: PWY1G-126
